Class: G protein-coupled receptor

Ligands:
- Endogenous: GHRH [GHRH] (agonist; pKi 6.2; human; PMID 8791009)
- Endogenous: PACAP-27 [ADCYAP1|Adcyap1|Adcyap1|ADCYAP1] (agonist; pIC50 9.0; rat; PMID 9928018)
- Endogenous: PACAP-27 [ADCYAP1|Adcyap1|Adcyap1|ADCYAP1] (agonist; pIC50 7.8; human; PMID 11931347)
- Endogenous: PACAP-27 [ADCYAP1|Adcyap1|Adcyap1|ADCYAP1] (agonist; pIC50 8.5; human; PMID 9928018)
- Endogenous: PACAP-27 [ADCYAP1|Adcyap1|Adcyap1|ADCYAP1] (agonist; pEC50 9.9; human; PMID 16930633)
- Endogenous: PACAP-27 [ADCYAP1|Adcyap1|Adcyap1|ADCYAP1] (agonist; pEC50 8.2; human; PMID 11931347)
- Endogenous: PACAP-27 [ADCYAP1|Adcyap1|Adcyap1|ADCYAP1] (agonist; pKi 8.9; human; PMID 8791009)
- Endogenous: PACAP-27 [ADCYAP1|Adcyap1|Adcyap1|ADCYAP1] (agonist; pEC50 7.6; human; PMID 16930633)
- Endogenous: PACAP-38 [ADCYAP1|Adcyap1|Adcyap1] (agonist; pEC50 7.4; human; PMID 16930633)
- Endogenous: PACAP-38 [ADCYAP1|Adcyap1|Adcyap1] (agonist; pKi 8.2; human; PMID 8791009)
- Endogenous: PACAP-38 [ADCYAP1|Adcyap1|Adcyap1] (agonist; pEC50 9.7; human; PMID 16930633)
- Endogenous: PHM [VIP] (agonist; pKi 5.7; human; PMID 8791009)
- Endogenous: PHV [Vip] (agonist; pIC50 8.5; rat; PMID 9928018)
- Endogenous: VIP [VIP|Vip|Vip] (agonist; pEC50 8.9; human; PMID 9152366)
- Endogenous: VIP [VIP|Vip|Vip] (agonist; pIC50 9.0; rat; PMID 9928018)
- Endogenous: VIP [VIP|Vip|Vip] (agonist; pEC50 9.4; human; PMID 10801840)
- Endogenous: VIP [VIP|Vip|Vip] (agonist; pEC50 10.0; human; PMID 16930633)
- Endogenous: VIP [VIP|Vip|Vip] (agonist; pKi 9.7; human; PMID 8074647)
- Endogenous: VIP [VIP|Vip|Vip] (agonist; pKi 9.8; human; PMID 8074647)
- Endogenous: VIP [VIP|Vip|Vip] (agonist; pKi 9.1; human; PMID 8074647)
- Endogenous: VIP [VIP|Vip|Vip] (agonist; pKi 9.1; human; PMID 8390245)
- Endogenous: VIP [VIP|Vip|Vip] (agonist; pEC50 9.3; human; PMID 10570056)
- Endogenous: VIP [VIP|Vip|Vip] (agonist; pIC50 9.3; human; PMID 10570056)
- Endogenous: VIP [VIP|Vip|Vip] (agonist; pIC50 8.7; rat; PMID 9726637)
- Endogenous: VIP [VIP|Vip|Vip] (agonist; pIC50 8.7; human; PMID 9726637)
- Endogenous: VIP [VIP|Vip|Vip] (agonist; pIC50 8.7; human; PMID 9928018)
- Endogenous: VIP [VIP|Vip|Vip] (agonist; pKi 9.0; human; PMID 10801840)
- Endogenous: VIP [VIP|Vip|Vip] (agonist; pKi 8.5; human; PMID 9152366)
- Endogenous: VIP [VIP|Vip|Vip] (agonist; pKi 8.9; human; PMID 9454823)
- Endogenous: VIP [VIP|Vip|Vip] (agonist; pKi 9.0; human; PMID 8791009)
- Endogenous: VIP [VIP|Vip|Vip] (agonist; pEC50 8.5; human; PMID 11931347)
- Endogenous: VIP [VIP|Vip|Vip] (agonist; pIC50 8.0; human; PMID 11931347)
- Endogenous: VIP [VIP|Vip|Vip] (agonist; pEC50 7.9; human; PMID 16930633)
- Endogenous: VIP [VIP|Vip|Vip] (agonist; pIC50 8.7; human; PMID 9437714)
- Endogenous: VIP [VIP|Vip|Vip] (agonist; pIC50 8.7; rat; PMID 9437714)
- BAY 55-9837 (agonist; pEC50 7.0; human; PMID 11978642)
- BAY 55-9837 (agonist; pIC50 5.1; human; PMID 11978642)
- N-stearyl-[Nle17]VIP (agonist; pIC50 8.7; rat; PMID 9726637)
- N-stearyl-[Nle17]VIP (agonist; pIC50 8.3; human; PMID 9726637)
- PG 99-465 (agonist; pEC50 5.5; human; PMID 16930633)
- PG 99-465 (agonist; pEC50 8.1; human; PMID 16930633)
- PG 99-465 (agonist, partial agonist; pIC50 6.7; human; PMID 11068102)
- PHI [VIP] (agonist; pIC50 8.5; rat; PMID 9928018)
- PHI [VIP] (agonist; pIC50 6.0; human; PMID 9928018)
- PHV [Vip] (agonist; pIC50 5.5; human; PMID 9928018)
- Ro 25-1392 (agonist; pEC50 6.0; human; PMID 9152366)
- Ro 25-1392 (agonist; pKi 5.5; human; PMID 9152366)
- Ro 25-1553 (agonist, partial agonist; pIC50 6.0; human; PMID 11931347)
- Ro 25-1553 (agonist, partial agonist; pEC50 6.0; human; PMID 11931347)
- Ro 25-1553 (agonist, partial agonist; pEC50 6.0; human; PMID 10570056)
- Ro 25-1553 (agonist, partial agonist; pIC50 6.1; human; PMID 10570056)
- Ro 25-1553 (agonist, partial agonist; pIC50 7.0; human; PMID 9145428)
- [125I]PACAP-27 (agonist; human)
- [125I]VIP (human, mouse, rat) (agonist; pKd 9.4; human; PMID 10801840)
- [Ala11,22,28]VIP (agonist, selective; pEC50 10.2; human; PMID 16930633)
- [Ala11,22,28]VIP (agonist, selective; pEC50 9.4; human; PMID 10801840)
- [Ala11,22,28]VIP (agonist, selective; pEC50 7.6; human; PMID 16930633)
- [Ala11,22,28]VIP (agonist, selective; pKi 8.1; human; PMID 10801840)
- [Arg16]chicken secretin (agonist; pIC50 9.0; rat; PMID 9437714)
- [Arg16]chicken secretin (agonist; pIC50 7.2; human; PMID 9437714)
- [Lys15,Arg16,Leu27]VIP-(1-7)/GRF-(8-27)-NH2 (agonist, selective; pIC50 9.0; human; PMID 9437714)
- [Lys15,Arg16,Leu27]VIP-(1-7)/GRF-(8-27)-NH2 (agonist, selective; pEC50 8.3; human; PMID 11931347)
- [Lys15,Arg16,Leu27]VIP-(1-7)/GRF-(8-27)-NH2 (agonist; pIC50 8.7; rat; PMID 9437714)
- [Lys15,Arg16,Leu27]VIP-(1-7)/GRF-(8-27)-NH2 (agonist, selective; pIC50 7.7; human; PMID 11931347)
- helodermin (agonist; pIC50 6.0; human; PMID 9928018)
- helodermin (agonist; pIC50 8.1; rat; PMID 9928018)
- helodermin (agonist; pKi 7.3; human; PMID 8791009)
- secretin [SCT] (agonist; pKi 5.0; human; PMID 8791009)
- secretin [SCT] (agonist; pIC50 5.8; human; PMID 9437714)
- secretin [SCT] (agonist; pIC50 5.8; human; PMID 9928018)
- secretin [SCT] (agonist; pIC50 6.5; rat; PMID 9928018)
- secretin [SCT] (agonist; pIC50 6.5; rat; PMID 9437714)
- N-stearyl-[Nle17] neurotensin-(6-11)/VIP-(7-28) (antagonist; pIC50 7.5; human; PMID 11931347)
- PG 97-269 (antagonist, selective; pIC50 7.1; human; PMID 16930633)
- PG 97-269 (antagonist, selective; pIC50 8.7; human; PMID 9437716, 10570056)
- PG 97-269 (antagonist, selective; pIC50 8.7; human; PMID 10570056)
- PG 97-269 (antagonist, selective; pIC50 8.0; human; PMID 16930633)
- PG 97-269 (antagonist; pIC50 8.0; rat; PMID 9437716)

Rank order of potency: VIP, PACAP-27, PACAP-38 >> GHRH, PHI (pig), secretin (Human)
Rank order of potency: VIP, PACAP-27, PACAP-38 >> GHRH, PHI (pig), secretin (Mouse)
Rank order of potency: VIP, PACAP-27, PACAP-38 >> GHRH, PHI (pig), secretin (Rat)
Rank order of potency: VIP, PACAP-27, PACAP-38 >> GHRH, PHI (pig), secretin (Sheep)

Target: VPAC1 receptor
Family: VIP and PACAP receptors
Genes: human VIPR1; mouse Vipr1; rat Vipr1